Caption: Metabolic cascade of the arachidonic acid pathway that leads to prostaglandin production. The cyclooxygenase pathway has been illustrated in the figure. Thromboxane A2 and prostaglandin I2 are synthesized by synthase enzymes.
Paper: Prostaglandins as the Agents That Modulate the Course of Brain Disorders. Hamidreza Famitafreshi, et al. Degener Neurol Neuromuscul Dis. 2020;10:1-13. PMC6970614, F1
Pathway figure: Metabolic cascade of the arachidonic acid pathway that leads to prostaglandin production
